Reaction: H+ + NADPH + O2 + 7-Deoxyloganate <-> H2O + NADP+ + Loganate (SABIO-RK)

Catharanthus roseus: 7-deoxyloganate 7-hydroxylase (EC 1.14.14.85), 7DLH (U5NE19). Source: Virus-induced gene silencing identifies Catharanthus roseus 7-deoxyloganic acid-7-hydroxylase, a step in iridoid and monoterpene indole alkaloid biosynthesis (PMID 24103035).
  NADPH + 7-Deoxyloganate + O2 + H+ => H2O + Loganate + NADP+; tissue leaf
  H+ + 7-Deoxyloganate + O2 + NADPH => NADP+ + H2O + Loganate; tissue leaf